# PRKG2 (protein kinase cGMP-dependent 2)

Organism: Canis lupus familiaris
Source: PhosphoSitePlus kinase-substrate dataset
Notation: residue and position, then seven residues on each side, with modifiable residues in lower case

Substrates (1):
- CLNS1A (chloride nucleotide-sensitive channel 1A): S2 ______MsFLKSFPP (in vitro, human kinase); S93 FGEESKEsVAEEEDS in Voldacs (in vitro, human kinase); S45 YIAESRLsWLDGSGL in Voldacs (in vitro, human kinase)
